Rnf115 (MGI:MGI:1915095)
Organism: Mus musculus
Type: Gene Ontology causal activity model

Annotated activities:
- Rnf115 has protein binding [PMID 11591653]